Curated chemical-gene interactions, Comparative Toxicogenomics Database
Organism: organism not stated

Effects on cell and tissue processes:
- the compound results in increased negative regulation of cell population proliferation, in Cells (PMID 30662405)

Compound: Farnesol (MeSH D005204)
